YrhI regulon
Bacillus subtilis 168, DBTBS 4.1

Factor type: TetR/AcrR family
Positions: relative to the transcription start

Repressed targets (2):
Operon yrhIJ
  - yrhI: Gustafsson MC, et al. (2001): RG
  - yrhJ
